Transport systems of one family in the Transporter Classification Database (α-Type Channels).

Flavin carrier protein 1 (Bypass of PAM1 protein 1) (FAD transporter 1) (Heme utilization factor 1) (TRP-like ion channel protein FLC1)
Example: FLC1 of Saccharomyces cerevisiae [Yeast]
Protein: FLC1 (Q08967) - Flavin carrier protein 1 - Saccharomyces cerevisiae (strain ATCC 204508 / S288c) (Baker's yeast) - 11 TMS - Endoplasmic reticulum membrane / Multi-pass membrane protein
PMIDs: 9169875, 15665377, 16717099, 16847258, 17330950, 18407956

TRP-like ion channel PKD2 (Polycystic kidney disease-related ion channel 2). It regulates cytoplasmic calcium ion concentrations (Ma et al. 2011). The functions of Pkd2 include playing roles in cell wall synthesis, membrane protein trafficking and regulating cell separation during cytokinesis (Aydar and Palmer 2009; Morris et al. 2019). The protein has 710 aas and 9 TMSs in a 1 (N-terminus) + 1 (at residue 180) +3 (residues 320 - 420) + 4 (residues 470 - 580).
Example: Pkd2 of Schizosaccharomyces pombe [Yeast]
Protein: pkd2 (Q09917) - TRP-like ion channel pkd2 - Schizosaccharomyces pombe (strain 972 / ATCC 24843) (Fission yeast) - 9 TMS - Cell membrane / Multi-pass membrane protein
PMIDs: 11859360, 15537393, 18257517

Flavin carrier protein 2, Flc2p. May be responsible for the transport of FAD (and heme) into the endoplasmic reticulum lumen, where FAD may be required for oxidative protein folding involved in disulfide bridge formation (Protchenko et al. 2006).
Example: Flc2 of Saccharomyces cerevisiae [Yeast]
Protein: FLC2 (P39719) - Flavin carrier protein 2 - Saccharomyces cerevisiae (strain ATCC 204508 / S288c) (Baker's yeast) - 10 TMS - Endoplasmic reticulum membrane / Multi-pass membrane protein

Trp-like channel protein of 862 aas and 12 TMSs in a 1 + 1 + 2 + 4 + 4 TMS arrangement. Pkd2 mutations, related to autosomal dominant polycystic kidney disease in humans, localizes to the endoplasmic reticulum and regulates calcium signaling in fission yeast (Koyano et al. 2023).
Example: TRP-like channel protein of Schizosaccharomyes pombe (O94543) [Fungi]
Protein: SPCC1322.03 (O94543) - Uncharacterized membrane protein C1322.03 - Schizosaccharomyces pombe (strain 972 / ATCC 24843) (Fission yeast) - 12 TMS - Cytoplasm

Inner membrane TRP Ca2+ channel, TrpR, of 1134 aas and ~9 TMSs. TrpR works as a Golgi membrane calcium ion channel that influences cell wall integration (Wang et al. 2021). It performs important roles in conidiation and in adapting to cell wall disruption reagents in a high temperature-induced defect-dependent manner, especially under calcium-limited culture conditions (Wang et al. 2021).
Example: TrpR of Emericella nidulans (Aspergillus nidulans)
Protein: ANIA_09146 (Q5ARD4) - Integral membrane protein (AFU_orthologue AFUA_7G01610) - Emericella nidulans (strain FGSC A4 / ATCC 38163 / CBS 112.46 / NRRL 194 / M139) - 10 TMS - Membrane / Multi-pass membrane protein

DUF907 domain-containing protein of 794 aas and 7 TMSs in the C-terminal half of the protein and possibly 1 or 2 additional TMSs in the N-terminal half. This protein shows extensive sequence similarity with other members of subfamily 1.A.4.9. It may be the TRP protein described by Guo et al. 2022. The VdASP F2 protein has been reported to regulate the formation of melanized microsclerotia by interacting with VdTRP (Guo et al. 2022).
Example: DUF907 protein of Verticillium dahliae [.]
Protein: EGY21068.1 - DUF907 domain-containing protein - Verticillium dahliae VdLs.17 - 7 TMS

Integral membrane protein of 1180 aas and 10 TMSs in a 1 + 2 + 7 TMS arrangement. It may be the TRP protein examined by Guo et al. 2022.
Example: IMP of Verticillium dahliae
Protein: EGY18472.1 - integral membrane protein - Verticillium dahliae VdLs.17 - 10 TMS

TRP-domain-containing protein of 925 aas and 9 putative TMSs in a 2 + 3 + 4 TMS pattern, where the 3 TMS cluster may be a helix-p-loop- helix channel forming unit. This would be true of all family members.
Example: TRP protein of Annulohypoxylon bovei var. microspora
Protein: KAI2464759.1 - TRP-domain-containing protein - Annulohypoxylon bovei var. microspora - 9 TMS

Putative transient receptor potential ion channel of 781 aas and 9 TMSs in a possible 2 + 3 + 1 + 3 TMS arrangement.
Example: Putative TRP channel of Phaeomoniella chlamydospora
Protein: KKY14299.1 - putative transient receptor potential ion channel - Phaeomoniella chlamydospora - 9 TMS

Together, these records describe The Putative TRP-like Channel (P-TRPL-Ch) Family (TC 1.A.131).